A compound

## Properties
Formula: C41H62O2
Exact mass: 586.4750
Mol weight: 586.93

## Reactions
3,4-Dihydroanhydrorhodovibrin + H2O <=> this compound (R07528, EC 4.2.1.131)
this compound + S-Adenosyl-L-methionine <=> 3,4,3',4'-Tetrahydrospirilloxanthin + S-Adenosyl-L-homocysteine (R07529, EC 2.1.1.210)

## Pathways
Carotenoid biosynthesis (map00906)
Metabolic pathways (map01100)
Biosynthesis of secondary metabolites (map01110)

## Classification
Lipids > PR  Prenol lipids > PR01 Isoprenoids > PR0107 C40 isoprenoids (tetraterpenes)

The compound described above: 3',4'-Dihydrorhodovibrin
KEGG compound C15887

## Cross-references
PubChem: 47205207
LIPIDMAPS: LMPR01070139
NIKKAJI: J2.795.136H
